# dTDP-glucose pyrophosphorylase (Glucose-1-phosphate thymidylyltransferase 2, rffH, UniProt P61887)

Organism: Escherichia coli K-12
EC: 2.7.7.24
Copies in the complex: 4

## Function
Catalyzes the formation of dTDP-glucose, from dTTP and glucose 1-phosphate, as well as its pyrophosphorolysis.

## Reactions catalysed
α-D-glucose-1-phosphate + Thymidine 5'-triphosphate + Hydrogen Ion => Pyrophosphate + dTDP-D-glucose